ZDB-PUB-190308-22
Organism: Danio rerio
Type: Gene Ontology causal activity model

Activities in causal order:
1. symbiont-mediated activation of host transcription
   input: saa [PMID 30845179]
   is causally upstream of step 2 (saa activity) [PMID 30845179]

2. activity of saa [PMID 30845179]
   is causally upstream of neutrophil homeostasis [PMID 30845179]

3. symbiont-mediated activation of host transcription
   input: saa [PMID 30845179]
   is causally upstream of step 4 (saa activity) [PMID 30845179]

4. activity of saa [PMID 30845179]
   occurs in: hepatocyte [PMID 30845179]
   is causally upstream of, positive effect (+) neutrophil chemotaxis [PMID 30845179]

5. symbiont-mediated activation of host transcription
   input: saa [PMID 30845179]
   is causally upstream of step 6 (saa activity) [PMID 30845179]

6. activity of saa [PMID 30845179]
   occurs in: hepatocyte [PMID 30845179]
   is causally upstream of, negative effect (-) neutrophil-mediated killing of bacterium [PMID 30845179]

7. symbiont-mediated activation of host transcription
   input: saa [PMID 30845179]
   is causally upstream of step 8 (saa activity) [PMID 30845179]

8. activity of saa [PMID 30845179]
   occurs in: intestinal epithelial cell [PMID 30845179]
   is causally upstream of, negative effect (-) neutrophil-mediated killing of bacterium [PMID 30845179]

9. symbiont-mediated activation of host transcription
   input: saa [PMID 30845179]
   is causally upstream of step 10 (saa activity) [PMID 30845179]

10. activity of saa [PMID 30845179]
   occurs in: intestinal epithelial cell [PMID 30845179]
   is causally upstream of, positive effect (+) neutrophil chemotaxis [PMID 30845179]

11. symbiont-mediated activation of host transcription
   input: saa [PMID 30845179]
   is causally upstream of step 12 (saa activity) [PMID 30845179]

12. activity of saa [PMID 30845179]
   is causally upstream of or within, positive effect (+) step 13 (cell maturation) [PMID 30845179]

13. cell maturation
   results in maturation of: neutrophil [PMID 30845179]

Gene products: saa